Z1456467176 alleviates gouty arthritis by allosterically modulating P2X7R to inhibit NLRP3 inflammasome activation
Z1456467176 alleviates gouty arthritis by allosterically modulating P2X7R to inhibit NLRP3 inflammasome activation. Xiaoling Li, et al. Front Pharmacol. 2022;13:979939. PMC9424684, F11

Schematic diagram of the mechanism of Z1456467176 in the treatment of MSU crystal-induced acute gouty arthritis. MSU crystal stimulation promotes ATP production, which is released through caspase-1-dependent pyroptosis. The interaction of extracellular ATP with P2X7R alters the structure of the protein and induces ion flow. Together with MSU crystals, it activates the NLRP3 inflammasome and promotes the release of sufficient IL-1β to trigger the gout inflammatory response. Z1456467176 inhibits ATP-induced channel opening and P2X7R-NLPR3-IL-1β pathway activation by remodeling the structure of P2X7R protein. Thus, acute gouty arthritis induced by MSU crystals was relieved.

Possible Homo sapiens genes, matched automatically to the figure's text: MYD88, NLRP3, GSDMD, IL1B
